Folate-alcohol and cancer pathway hypotheses
Homo sapiens pathway, WikiPathways WP1589
Classified as: cancer pathway; oral cavity cancer; disease pathway

As described in Hwang, et al., "The interaction of folate and alcohol consumption has been shown to have an antagonistic effect on the risk of oral cancer. Studies have demonstrated that increased intake of folate decreases the risk of oral cancer, while greater alcohol consumption has an opposite effect." This pathway is a hypothetical model for a causal role for P450 2E1 (CYP2E1) and aldehyde dehydrogenase 1 (ALDH1) in oral cancers, implicating folate (via SAM) and alcohol.

How the pathway is wired:
- THF <=> 5,10-Methylene-THF (catalysed by ALDH1L1)
- THF <=> 5-Methyl THF (catalysed by MTR)
- 5,10-Methylene-THF leads to [Nucleotide synthesis]
- 5,10-Methylene-THF <-> 5-Methyl THF (catalysed by MTHFR)
- Methylated DNA -- DNA (promoted by Methyltransferases)
- Folate leads to 5-Methyl THF
- Folate leads to CREB1 [nucleus] (dashed line)
- CREB1 [nucleus] leads to C/EBPB (CEBPB) [nucleus]
- C/EBPB (CEBPB) [nucleus] leads to ALDH1L1 [nucleus]
- C/EBPB (CEBPB) [nucleus] leads to ALDH1A1 [nucleus]
- Ethanol <-> Acetaldehyde [mitochondria] (catalysed by ADH5 [mitochondria], CYP2E1 [mitochondria])
- Ethanol leads to CYP2E1 [nucleus] (dashed line)
- Acetaldehyde [mitochondria] <-> Acetate (catalysed by ALDH1A1 [mitochondria])
- Cystathionine <-> Cysteine
- Homocysteine <-> Cystathionine (catalysed by CBS)
- Homocysteine <-> Methionine (catalysed by MTR)
- Methionine <-> SAM
- SAM <-> SAH
- SAM inhibits CYP2E1 [mitochondria]
- SAH <-> Homocysteine

Members (9): ALDH1A1, MTR, CEBPB, CYP2E1, ADH5, CREB1, ALDH1L1, MTHFR, CBS

Compounds: THF (CHEBI:20506), Cystathionine (HMDB0000099), Methionine (HMDB0000696), SAM (Chemspider 8041295), Acetaldehyde (HMDB0000990), Acetate (CHEBI:30089), SAH (CHEBI:16680), Homocysteine (HMDB0000742), Folate (CHEBI:62501), 5,10-Methylene-THF (HMDB0001533), Ethanol (HMDB0000108), 5-Methyl THF (CHEBI:15641), Cysteine (HMDB0000574)

Linked pathways: Nucleotide synthesis
Diagram labels: Non-competitive inhibition; Nucleus
References:
- Hwang PH et al. (2012) Alcohol intake and folate antagonism via CYP2E1 and ALDH1: effects on oral carcinogenesis. Med Hypotheses. PMID 22100631